Curated chemical-gene interactions, Comparative Toxicogenomics Database
Organism: Homo sapiens

The compound results in decreased expression of mRNA:
- ALDH1A2, EYA1, FOXC2, MEOX1, PAX3, TCF15, UNCX (PMID 31711903)

The compound results in increased expression of mRNA:
- CCL2, HAVCR1, VNN1 (PMID 21907259)
- HOXB7, NEUROG2, OLIG3 (PMID 31711903)

The compound affects the folding of protein:
- GH1 (PMID 11064379)

Interactions in context:
- ADH1A protein results in increased oxidation of the compound (PMID 21167143)
- ADH1B protein results in increased oxidation of the compound (PMID 21167143)
- ADH1C protein results in increased oxidation of the compound (PMID 21167143)
- ADH4 protein results in increased oxidation of the compound (PMID 21167143)
- ADH7 protein results in increased oxidation of the compound (PMID 21167143)
- [the compound co-treated with Asbestos, Crocidolite] results in increased cleavage of C5 protein (PMID 10777245)
- [the compound co-treated with Asbestos, Serpentine] results in increased cleavage of C5 protein (PMID 10777245)

Effects on cell and tissue processes:
- the compound affects cell differentiation, in Embryo, Mammalian, Stem Cells (PMID 31711903)
- the compound results in decreased cell population proliferation, in Embryo, Mammalian, Stem Cells (PMID 31711903)
- the compound results in decreased positive regulation of natural killer cell mediated cytotoxicity, in Killer Cells, Natural, Cells, Cultured (PMID 6694728)

Compound: Ethylene Glycol (MeSH D019855)
